Caption: Abridged pathway of AAS and cortisol biosynthesis. Steroid synthesis begins with cholesterol. CYP11A1, cholesterol side-chain cleavage enzyme; 3β-HSD, 3β-hydroxysteroid dehydrogenase; CYPl7, steroid 17α-hydroxylase; CYP21, steroid 21-hydroxylase; CYP11B1, steroid 11β-hydroxylase. Modified from Schimmer and Parker ().
Paper: The Androgen Receptor and Its Use in Biological Assays: Looking Toward Effect-Based Testing and Its Applications. Amy B. Cadwallader, et al. J Anal Toxicol. ;35(9):594-607. PMC4729460, F3
Pathway figure: Abridged pathway of AAS and cortisol biosynthesis
